Nefazodone (INN)
KEGG drug D08257

## Properties
* Formula: C25H32ClN5O2
* Exact mass: 469.2245
* Mol weight: 470.00

## Efficacy
* Antidepressant

## Targets
* HTR2A
* HTR2C
* ADRA1

## Pathways of the targets
* Neuroactive ligand-receptor interaction (hsa04080)
* Serotonergic synapse (hsa04726)

## Classification
* Anatomical Therapeutic Chemical (ATC) classification > N NERVOUS SYSTEM > N06 PSYCHOANALEPTICS > N06A ANTIDEPRESSANTS > N06AX Other antidepressants > N06AX06 Nefazodone
* Target-based classification of drugs > G Protein-coupled receptors > Rhodopsin family > Adrenaline > ADRA1
* Target-based classification of drugs > G Protein-coupled receptors > Rhodopsin family > Serotonin > HTR2A
* Target-based classification of drugs > G Protein-coupled receptors > Rhodopsin family > Serotonin > HTR2C

## Comment
* Phenylpiperazine derivative
* Same as: C07256
* ATC code: N06AX06
* Chemical structure group: DG00953
* Product (DG00953): D00819<US>

## Cross-references
* CAS: 83366-66-9
* PubChem: 96024945
* ChEBI: 7494
* LigandBox: D08257
* NIKKAJI: J33.097C
